Caption: Schematic of mechanisms of the metabolic switch in response to macrophage activation by LPS. Activation induces the metabolic switch, which upregulates glycolysis and the PPP, breaking the TCA cycle and causing a switch from oxidative phosphorylation to reverse electron transfer to generate mitochondrial ROS. Upregulation of glycolysis and the PPP causes release of IFN-β, which is involved in an intricate feedback loop, via increased activation of NOX2 oxidase. NOX2 oxidase, in turn, can increase the production of IFN-β. Blue arrows represent the current literature, and purple arrows represent the novel concepts of this study, including the positive feedback loop. Created with BioRender.com (accessed on 21 March 2022).
Paper: Glycolysis and the Pentose Phosphate Pathway Promote LPS-Induced NOX2 Oxidase- and IFN-β-Dependent Inflammation in Macrophages. Jonathan R. Erlich, et al. Antioxidants (Basel). 2022 Aug;11(8):1488. PMC9405479, F6
Pathway figure: Glycolysis and the Pentose Phosphate Pathway Promote LPS-Induced NOX2 Oxidase- and IFN-Beta-Dependent Inflammation in Macrophages
